MNXR202639: reaction in the MetaNetX namespace

Reaction: L-2-aminopentanoate (MNXM4024) + 5-(3,3-dimethylguanidino)-2-oxopentanoate (MNXM814631) = N(omega),N(omega)-dimethyl-L-arginine (MNXM4046) + 2-oxopentanoate (MNXM4302)
Mass and charge balanced.
Compounds:
- L-2-aminopentanoate (MNXM4024; chebi:58441), C5H11NO2, charge 0, SMILES CCC[C@H]([NH3+])C(=O)[O-]
- 5-(3,3-dimethylguanidino)-2-oxopentanoate (MNXM814631; chebi:197301), C8H15N3O3, charge 0, SMILES CN(C)C(=[NH2+])NCCCC(=O)C(=O)[O-]
- N(omega),N(omega)-dimethyl-L-arginine (MNXM4046; chebi:58326), C8H19N4O2, charge 1, SMILES CN(C)C(=[NH2+])NCCC[C@H]([NH3+])C(=O)[O-]
- 2-oxopentanoate (MNXM4302; chebi:28644), C5H7O3, charge -1, SMILES CCCC(=O)C(=O)[O-]

The same reaction in each source database:
- Rhea 77359: 2-oxopentanoate + N(omega),N(omega)-dimethyl-L-arginine = 5-(3,3-dimethylguanidino)-2-oxopentanoate + L-2-aminopentanoate
